One subsystem of plata_orig_xml (BioModels MODEL2408040005), a genome-scale metabolic model of an unnamed organism: 3 reactions and 5 genes.

- H2O + NAD+ + L_Saccharopine ⇌ 2_Oxoglutarate + H + L_Lysine + Nicotinamide adenine dinucleotide reduced in the cytoplasm. saccharopine dehydrogenase (NAD+, L-lysine-forming) (EC 1.5.1.7), encoded by PFB0880w.
- H + L_Lysine → CO2 + 15dap in the cytoplasm. Lysine decarboxylase (EC 4.1.1.18), encoded by (PFD0285c) or (PFD0670c).
- ATP + L_Lysine + tRNA_Lys → AMP + Diphosphate + lystrna in the cytoplasm. Lysyl-tRNA synthetase (EC 6.1.1.6), encoded by (PF13_0262) or (PF14_0166).

Genes: PFB0880w, PFD0285c, PFD0670c, PF13_0262, PF14_0166

Subsystem: AminoAcids LysMetabolism